Pathway figure: Fatty acid uptake and Beta-oxidation is increased in nitrate treated primary white adipocytes characteristic of the browning response
Paper: Inorganic Nitrate Promotes the Browning of White Adipose Tissue through the Nitrate-Nitrite-Nitric Oxide Pathway. Lee D Roberts, et al. Diabetes. ;64(2):471-484. PMC4351918, F3

Caption: Fatty acid uptake and β-oxidation is increased in nitrate treated primary white adipocytes characteristic of the browning response. (A) 13C-enrichment of palmitate (C16:0) was significantly increased in nitrate treated adipocytes (One-way ANOVA, P ≤ 0.01). (B) 13C-enrichment of myristate (C14:0) was significantly increased in nitrate treated adipocytes (One-way ANOVA, P ≤ 0.05). (C) 13C-enrichment of laurate (C12:0) was significantly increased in nitrate treated adipocytes (One-way ANOVA, P ≤ 0.05). (D) 13C-enrichment of citrate was significantly increased in nitrate treated adipocytes (Two-way ANOVA, P ≤ 0.0001, Control vs. 50 μM NaNO3 P ≤ 0.0001, Control vs. 500 μM NaNO3 P ≤ 0.001) (E) 13C-enrichment of succinate was significantly increased in nitrate treated adipocytes (Two-way ANOVA, P ≤ 0.05, Control vs. 500 μM NaNO3 P ≤ 0.05). (F) 13C-enrichment of malate was significantly increased in nitrate treated adipocytes (Two-way ANOVA, P ≤ 0.05, Control vs. 500 μM NaNO3 P ≤ 0.05). Red highlighting indicates increased enrichment. Cumulative data from a total of 4 independent observations are shown. Data are represented as Mean ± SEM. * P ≤ 0.05, ** P ≤ 0.01,*** P ≤ 0.001, **** P < 0.0001.
